Curated chemical-gene interactions, Comparative Toxicogenomics Database
Organism: Homo sapiens

The compound results in decreased phosphorylation of protein:
- RNF7 (PMID 16874460)

Interactions in context:
- the compound inhibits the reaction [TNF protein affects the localization of VIM protein] (PMID 28743511)
- the compound inhibits the reaction [TNF protein affects the localization of VIM protein modified form] (PMID 28743511)
- the compound inhibits the reaction [TNF protein affects the phosphorylation of VIM protein] (PMID 28743511)

Effects on cell and tissue processes:
- the compound inhibits the reaction [TNF protein results in increased apoptotic process], in Human Umbilical Vein Endothelial Cells (PMID 28743511)

Compound: 4,5,6,7-tetrabromo-2-azabenzimidazole (MeSH C103118)
